Pathway figure: Proposed pathways for polysaccharide biosynthesis in Dendrobium moniliforme
Paper: Polysaccharide biosynthetic pathway profiling and putative gene mining of Dendrobium moniliforme using RNA-Seq in different tissues. Yingdan Yuan, et al. BMC Plant Biol. 2019;19:521. PMC6882186, F10
Automatic matches of the figure's words to Homo sapiens gene names (unchecked): GALE, GLC1P, GMDS, GPI, MPI

Caption: Proposed pathways for polysaccharide biosynthesis in Dendrobium moniliforme. Activated monosaccharide units, marked in red with purple background; key enzymes, marked in purple with green background. Bolded text with red background indicates key intermediates, various blocks represent the logarithms of FPKM values for different samples (stem, root and leaf from left to right). The real line arrows represent the identified enzymatic reactions, and the dashed line arrows represent multiple enzymatic reactions by multiple steps
